MNXR188830: Sphinganine 1-phosphate phosphatase

Reaction: sphinganine 1-phosphate + H2O = sphinganine + phosphate
Mass and charge balanced.
Compounds:
- sphinganine 1-phosphate (MNXM1103529; chebi:57939), C18H39NO5P, charge -1, SMILES CCCCCCCCCCCCCCC[C@@H](O)[C@@H]([NH3+])COP(=O)([O-])[O-]
- H2O (WATER; mnx:WATER), H2O, charge 0, SMILES [H]O[H]
- sphinganine (MNXM733692; chebi:57817), C18H40NO2, charge 1, SMILES CCCCCCCCCCCCCCC[C@@H](O)[C@@H]([NH3+])CO
- phosphate (MNXM9; chebi:43474), HO4P, charge -2, SMILES [H]OP(=O)([O-])[O-]
EC numbers: 3.1.3; 3.1.3.-; 3.1.3.4 (phosphatidate phosphatase)

The same reaction in each source database:
- BiGG SBPP1 (Sphinganine 1-phosphate phosphatase): Phosphate + Sphinganine C18H40NO2 = H2O H2O + Sphinganine 1 phosphate C18H39NO5P
- BiGG SBPP1er (Sphingoid base phosphate phosphatase sphinganine 1 phosphatase endoplasmic reticulum): Phosphate + Sphinganine C18H40NO2 = H2O H2O + Sphinganine 1 phosphate C18H39NO5P
- KEGG R06520 (3-sn-phosphatidate phosphohydrolase): Sphinganine 1-phosphate + H2O <=> Sphinganine + Orthophosphate
- MetaCyc DHS-PHOSPHATASE-RXN (dihydrosphingosine phosphatase; DHS-1-P phosphatase): sphinganine 1-phosphate + H2O => sphinganine + phosphate
- Rhea 27514: sphinganine 1-phosphate + H2O = sphinganine + phosphate
- SABIO-RK 6096: H2O + Sphinganine 1-phosphate = Phosphate + Sphinganine
- ModelSEED rxn04376 (3-sn-phosphatidate phosphohydrolase; R06520; Sphingosine-1-phosphate phosphatase 1; sphingoid base-phosphate phosphatase (sphinganine 1-phosphatase)): H2O + Sphinganine 1-phosphate = Phosphate + Sphinganine
- ModelSEED rxn19467 (DHS-1-P phosphatase; DHS-PHOSPHATASE-RXN.c; dihydrosphingosine phosphatase): H2O + Sphinganine 1-phosphate = Phosphate + DIHYDRO-SPHINGOSINE
- ModelSEED rxn30432 (sphingoid base-phosphate phosphatase (sphinganine 1-phosphatase), endoplasmic reticulum; 3-sn-phosphatidate phosphohydrolase; SBPP1er; Sphingosine-1-phosphate phosphatase 1; sphingoid base-phosphate phosphatase (sphinganine 1-phosphatase)): H2O + Sphinganine 1-phosphate = Phosphate + Sphinganine
- VMH SBPP1er: Water + (2S,3R)-2-azaniumyl-3-hydroxyoctadecyl phosphate => hydrogenphosphate + sphinganine(1+)
- VMH r0787: Water + (2S,3R)-2-azaniumyl-3-hydroxyoctadecyl phosphate => hydrogenphosphate + sphinganine(1+)
